Sulfotransferase 6B1 (gene SULT6B1, UniProt Q6IMI4, HMDBP11966); also called ST6B1, Thyroxine sulfotransferase

Organism: Homo sapiens
EC: 2.8.2.n2
Specific function: Sulfotransferase that utilizes 3'-phospho-5'-adenylyl sulfate (PAPS) as sulfonate donor to catalyze the sulfate conjugation of thyroxine. Involved in the metabolism of thyroxine (By similarity).

Associated metabolites
Phosphoadenosine phosphosulfate; Thyroxine; Adenosine 3',5'-diphosphate

Gene Ontology
Cellular component: cytoplasm
Molecular function: sulfotransferase activity